Type: synthetic organic

Targets:
transmembrane serine protease 11D [TMPRSS11D] (inhibitor, inhibition; pKi 7.7; human; PMID 21741839)
transmembrane serine protease 2 [TMPRSS2] (inhibitor, inhibition; pKi 7.7; human; PMID 21741839)

Ligand: compound 5 [PMID: 21741839]